PTBP3: innate immunity interactions
Curated in InnateDB. Organism: Homo sapiens.

- BMI1 interacts with PTBP3 (physical association). coimmunoprecipitation, epithelial cell, prostate gland, PMID 24457600; affinity chromatography technology, PMID 24457600